Reaction: all-trans-Retinal <-> all-trans-Dehydroretinal (SABIO-RK)
Pathways: Retinol metabolism
KEGG Reaction: R02129